Nat2 (MGI:MGI:109201)
GO-CAM causal activity model. Organism: Mus musculus.

Annotated activities:
- Nat2 has arylamine N-acetyltransferase activity [direct assay: PMID 15872051]